Pathway: UMP biosynthesis via de novo pathway
Organism: Parafrankia sp. (strain EAN1pec)

Class: Pyrimidine metabolism

Sub-pathway: (S)-dihydroorotate from bicarbonate
Step 2 of 3: Aspartate carbamoyltransferase catalytic subunit, gene pyrB (Franean1_1706), UniProt A8LE09, EC 2.1.3.2
  carbamoyl phosphate + L-aspartate = N-carbamoyl-L-aspartate + phosphate + H(+) [RHEA:20013]
  Function: Catalyzes the condensation of carbamoyl phosphate and aspartate to form carbamoyl aspartate and inorganic phosphate, the committed step in the de novo pyrimidine nucleotide biosynthesis pathway.
  Evidence for the pathway: by sequence model
